# TyrR regulon

Organism: Vibrio angustum S14
Source: RegPrecise 3
Regulator type: Transcription factor
Regulation mode: activator (repressor)
Size: 12 genes in 7 operons
Method: comparative genomics reconstruction; positions are relative to the first gene's start codon

Regulated operons:
Operon COG1284
  Site: GTGTAAAAAATATATTACAG at -106 (score 6)
  COG1284 (VAS14_16576): Conserved hypothetical protein
Operon aroF-tyrA
  Site: CTGTAAATAATTATTTACAG at -161 (score 6.1)
  aroF (VAS14_20611): 2-keto-3-deoxy-D-arabino-heptulosonate-7-phosphate synthase (EC 2.5.1.54)
  tyrA (VAS14_20616): Chorismate mutase I (EC 5.4.99.5) / Cyclohexadienyl dehydrogenase (EC 1.3.1.12)(EC 1.3.1.43)
Operon tyrP
  Sites: ACGTAAATATAAATTTACAT at -312 (score 5.6); ATGTAACTAAAAGTTTACAC at -125 (score 5.9)
  tyrP (VAS14_18444): tyrosine-specific transport protein
Operon phhA-phhB
  Site: ATGTTCATTCTTGTTTACAA at -182 (score 3.8)
  phhA (VAS14_11219): Phenylalanine-4-hydroxylase (EC 1.14.16.1)
  phhB (VAS14_11224): Pterin-4-alpha-carbinolamine dehydratase (EC 4.2.1.96)
Operon COG0733
  Site: GTGTAAACCTTAAATAACAC at -243 (score 4.8)
  COG0733 (VAS14_13304): Predicted 4-Hydroxyphenylpyruvate transporter, SNF family
Operon hmgA-hmgC-hmgB-acsA
  Site: TTGTAAACAAGAATGAACAT at -109 (score 4.2)
  hmgA (VAS14_11214): Homogentisate 1,2-dioxygenase (EC 1.13.11.5)
  hmgC (VAS14_11209): Fumarylacetoacetase (EC 3.7.1.2)
  hmgB (VAS14_11204): Maleylacetoacetate isomerase (EC 5.2.1.2)
  acsA (VAS14_11199): Acetoacetyl-CoA synthetase (EC 6.2.1.16)
Operon tyrR
  Site: GTGTAAACTCATATTAATAC at -147 (score 4.6)
  tyrR (VAS14_00826): Transcriptional regulator of aromatic amino acid biosynthesis

Biological process: Aromatic amino acid metabolism
Effector: Tyrosine; Phenylalanine
Regulator family: TyrR
Regulator locus tag: VAS14_00826
Regulog: TyrR - Vibrionales
